Other;SLC;SLC41
Organism: Homo sapiens
Source: Surfaceome, subclasses

Members (3):
- SLC41A1, SLC41A2, SLC41A3